Listeria monocytogenes 10403S: enzymatic reactions outside pathways, EC 3.6

Source: 10403s_RastCyc

Reactions:
- a dinucleotide (nucleic acid) + H2O <=> 2 nucleoside 5'-monophosphate + 2 H+ (EC 3.6.1.9; NUCLEOTIDE-PYROPHOSPHATASE-RXN)
   enzyme: Alkaline phosphodiesterase I (EC 3.1.4.1) / Nucleotide pyrophosphatase (EC 3.6.1.9), encoded by LMRG_00870
- NADH + H2O <=> 2 H+ + NMNH + AMP (EC 3.6.1.9; RXN0-4401)
   enzyme: Alkaline phosphodiesterase I (EC 3.1.4.1) / Nucleotide pyrophosphatase (EC 3.6.1.9), encoded by LMRG_00870
- H2O + ATP <=> H+ + diphosphate + AMP (EC 3.6.1.8; ATP-PYROPHOSPHATASE-RXN)
   enzyme: ATPase, encoded by LMRG_01200, LMRG_02790, LMRG_01760, LMRG_02597
- H2O + ATP <=> H+ + phosphate + ADP (EC 3.6.1.3; ADENOSINETRIPHOSPHATASE-RXN)
   enzyme: ATPase, encoded by LMRG_02790, LMRG_01760, LMRG_02597, LMRG_01200
- H2O + an acyl phosphate <=> phosphate + a carboxylate + H+ (EC 3.6.1.7; ACYLPHOSPHATASE-RXN)
   enzyme: acylphosphatase, putative( EC:3.6.1.7 ), encoded by LMRG_00833
- H2O + a nucleoside triphosphate => phosphate + a nucleoside diphosphate + H+ (EC 3.6.1.15; NUCLEOSIDE-TRIPHOSPHATASE-RXN)
   enzyme: Nucleoside 5-triphosphatase RdgB (dHAPTP, dITP, XTP-specific) (EC 3.6.1.15), encoded by LMRG_00685
- H2O + diphosphate => H+ + 2 phosphate (EC 3.6.1.1; INORGPYROPHOSPHAT-RXN)
   enzyme: Phosphoesterase, DHH family protein, encoded by LMRG_02481
   enzyme: Manganese-dependent inorganic pyrophosphatase (EC 3.6.1.1), encoded by LMRG_00900
- ADP-ribose + H2O <=> D-ribose 5-phosphate + 2 H+ + AMP (EC 3.6.1.13; RXN0-1441)
   enzyme: ADP-ribose pyrophosphatase (EC 3.6.1.13), encoded by LMRG_00168, LMRG_01112
- a nucleoside triphosphate + H2O => a nucleoside 5'-monophosphate + diphosphate + H+ (EC 3.6.1.19; 3.6.1.19-RXN)
   enzyme: Putative Nudix hydrolase, encoded by LMRG_00060
- P1,P4-bis(5'-guanosyl) tetraphosphate + H2O <=> 2 H+ + GTP + GMP (EC 3.6.1.17; 3.6.1.17-RXN)
   enzyme: Bis(5'-nucleosyl)-tetraphosphatase (asymmetrical) (EC 3.6.1.17), encoded by LMRG_01616
